MNXR142693: SA biomass 5 without ions

Reaction: 20000 ADP (MNXM40333) + 20000 phosphate (MNXM9) = BIOMASS + 4.01 GMP (MNXM1101285) + 2.2 CMP (MNXM1103302) + 2.39 UMP (MNXM1104823) + 6.6 L-alanine (MNXM1105732) + 1.22 N-acetyl-alpha-D-glucosamine 1-phosphate (MNXM1105798) + 0.38 N-acetyl-D-glucosamine (MNXM1105935) + 5.21 L-leucine (MNXM1106761) + 1.78 UDP-N-acetyl-alpha-D-muramate (MNXM1107410) + 1.45 L-histidine (MNXM1107769) + 4.48 L-asparagine (MNXM1107821) + 2.12 L-proline (MNXM114) + 5.3 Glucosyl Phosphoglycerol (SA) (MNXM11696) + 0.23 D-Glucosamine 1-phosphate (MNXM1364051) + 5.45 L-lysine (MNXM1364268) + 4.48 L-aspartate (MNXM1364497) + 2.54 L-threonine (MNXM142) + 4.12 L-valine (MNXM199) + 0.73 dTMP (MNXM257) + 0.53 dCMP (MNXM266) + 3.51 glycine (MNXM29) + 0.01 Phosphatidylalanine SA2 (MNXM3692) + 0.01 Phosphatidylglycine SA2 (MNXM3695) + 0.01 Phosphatidylleucine SA2 (MNXM3696) + 0.15 Phosphatidyllysine SA2 (MNXM3697) + 8.72 L-glutamine (MNXM37) + 20000 ATP (MNXM3) + 0.76 dAMP (MNXM432) + 2.86 Minor teichoic acid (acetylgalactosamine glucose phosphate, n=30) (MNXM5305) + 1.27 (2S,6S)-2,6-diaminopimelate (MNXM644) + 3.11 AMP (MNXM728294) + 4.06 L-isoleucine (MNXM728337) + 0.6 dGMP (MNXM736654) + 2.6 L-serine (MNXM737787) + 0.79 L-cysteine (MNXM738068) + 1.94 L-methionine (MNXM738804) + 3.88 L-arginine (MNXM739527) + 9.68 L-glutamate (MNXM741173) + 1.27 L-tryptophan (MNXM741553) + 3.33 L-phenylalanine (MNXM741664) + 2.3 L-tyrosine (MNXM76) + 0.42 1,2-Daicylglycerol (Saureus) (MNXM91042) + 2.31 Phosphatidylglycerol (Saureus) (MNXM91683) + 2.51 Cardiolipin (Saureus) (MNXM92162) + 0.012068 Diglucosyl-diacylglycerol (SA) 2 (MNXM92278) + 0.89 Phosphatidylethanolamine (Saureus) (MNXM92561) + 0.01 SA Free Fatty Acids (MNXM92650) + 20000 H2O (WATER)
Not balanced or not checked.
Compounds:
- ADP (MNXM40333; chebi:456216), C10H12N5O10P2, charge -3, SMILES NC1=NC=NC2=C1N=CN2[C@@H]1O[C@H](COP(=O)([O-])OP(=O)([O-])[O-])[C@@H](O)[C@H]1O
- phosphate (MNXM9; chebi:43474), HO4P, charge -2, SMILES [H]OP(=O)([O-])[O-]
- BIOMASS (BIOMASS; mnx:BIOMASS)
- GMP (MNXM1101285; chebi:58115), C10H12N5O8P, charge -2, SMILES NC1=NC2=C(N=CN2[C@@H]2O[C@H](COP(=O)([O-])[O-])[C@@H](O)[C@H]2O)C(=O)N1
- CMP (MNXM1103302; chebi:60377), C9H12N3O8P, charge -2, SMILES NC1=NC(=O)N([C@@H]2O[C@H](COP(=O)([O-])[O-])[C@@H](O)[C@H]2O)C=C1
- UMP (MNXM1104823; chebi:57865), C9H11N2O9P, charge -2, SMILES O=C1C=CN([C@@H]2O[C@H](COP(=O)([O-])[O-])[C@@H](O)[C@H]2O)C(=O)N1
- L-alanine (MNXM1105732; chebi:57972), C3H7NO2, charge 0, SMILES C[C@H]([NH3+])C(=O)[O-]
- N-acetyl-alpha-D-glucosamine 1-phosphate (MNXM1105798; chebi:57776), C8H14NO9P, charge -2, SMILES CC(=O)N[C@H]1[C@@H](OP(=O)([O-])[O-])O[C@H](CO)[C@@H](O)[C@@H]1O
- N-acetyl-D-glucosamine (MNXM1105935; chebi:506227), C8H15NO6, charge 0, SMILES CC(=O)N[C@H]1C(O)O[C@H](CO)[C@@H](O)[C@@H]1O
- L-leucine (MNXM1106761; chebi:57427), C6H13NO2, charge 0, SMILES CC(C)C[C@H]([NH3+])C(=O)[O-]
- UDP-N-acetyl-alpha-D-muramate (MNXM1107410; chebi:70757), C20H28N3O19P2, charge -3, SMILES CC(=O)N[C@H]1[C@@H](OP(=O)([O-])OP(=O)([O-])OC[C@H]2O[C@@H](N3C=CC(=O)NC3=O)[C@H](O)[C@@H]2O)O[C@H](CO)[C@@H](O)[C@@H]1O[C@H](C)C(=O)[O-]
- L-histidine (MNXM1107769; chebi:57595), C6H9N3O2, charge 0, SMILES [NH3+][C@@H](CC1=CNC=N1)C(=O)[O-]
- L-asparagine (MNXM1107821; chebi:58048), C4H8N2O3, charge 0, SMILES NC(=O)C[C@H]([NH3+])C(=O)[O-]
- L-proline (MNXM114; chebi:60039), C5H9NO2, charge 0, SMILES O=C([O-])[C@@H]1CCC[NH2+]1
- Glucosyl Phosphoglycerol (SA) (MNXM11696; biggM:glcp_SA)
- D-Glucosamine 1-phosphate (MNXM1364051; biggM:gam1p), C6H14NO8P, charge 0, SMILES [NH3+]C1C(OP(=O)([O-])O)OC(CO)C(O)C1O
- L-lysine (MNXM1364268; chebi:32551), C6H15N2O2, charge 1, SMILES [NH3+]CCCC[C@H]([NH3+])C(=O)[O-]
- L-aspartate (MNXM1364497; chebi:29991), C4H6NO4, charge -1, SMILES [NH3+][C@@H](CC(=O)[O-])C(=O)[O-]
- L-threonine (MNXM142; chebi:57926), C4H9NO3, charge 0, SMILES C[C@@H](O)[C@H]([NH3+])C(=O)[O-]
- L-valine (MNXM199; chebi:57762), C5H11NO2, charge 0, SMILES CC(C)[C@H]([NH3+])C(=O)[O-]
- dTMP (MNXM257; chebi:63528), C10H13N2O8P, charge -2, SMILES CC1=CN([C@H]2C[C@H](O)[C@@H](COP(=O)([O-])[O-])O2)C(=O)NC1=O
- dCMP (MNXM266; chebi:57566), C9H12N3O7P, charge -2, SMILES NC1=NC(=O)N([C@H]2C[C@H](O)[C@@H](COP(=O)([O-])[O-])O2)C=C1
- glycine (MNXM29; chebi:57305), C2H5NO2, charge 0, SMILES [NH3+]CC(=O)[O-]
- Phosphatidylalanine SA2 (MNXM3692; biggM:pala_SA2)
- Phosphatidylglycine SA2 (MNXM3695; biggM:pgly_SA2)
- Phosphatidylleucine SA2 (MNXM3696; biggM:pleu_SA2)
- Phosphatidyllysine SA2 (MNXM3697; biggM:plys_SA2)
- L-glutamine (MNXM37; chebi:58359), C5H10N2O3, charge 0, SMILES NC(=O)CC[C@H]([NH3+])C(=O)[O-]
- ATP (MNXM3; chebi:30616), C10H12N5O13P3, charge -4, SMILES NC1=NC=NC2=C1N=CN2[C@@H]1O[C@H](COP(=O)([O-])OP(=O)([O-])OP(=O)([O-])[O-])[C@@H](O)[C@H]1O
- dAMP (MNXM432; chebi:58245), C10H12N5O6P, charge -2, SMILES NC1=NC=NC2=C1N=CN2[C@H]1C[C@H](O)[C@@H](COP(=O)([O-])[O-])O1
- Minor teichoic acid (acetylgalactosamine glucose phosphate, n=30) (MNXM5305; biggM:tcam)
- (2S,6S)-2,6-diaminopimelate (MNXM644; chebi:57609), C7H14N2O4, charge 0, SMILES [NH3+][C@@H](CCC[C@H]([NH3+])C(=O)[O-])C(=O)[O-]
- AMP (MNXM728294; chebi:456215), C10H12N5O7P, charge -2, SMILES NC1=NC=NC2=C1N=CN2[C@@H]1O[C@H](COP(=O)([O-])[O-])[C@@H](O)[C@H]1O
- L-isoleucine (MNXM728337; chebi:58045), C6H13NO2, charge 0, SMILES CC[C@H](C)[C@H]([NH3+])C(=O)[O-]
- dGMP (MNXM736654; chebi:57673), C10H12N5O7P, charge -2, SMILES NC1=NC2=C(N=CN2[C@H]2C[C@H](O)[C@@H](COP(=O)([O-])[O-])O2)C(=O)N1
- L-serine (MNXM737787; chebi:33384), C3H7NO3, charge 0, SMILES [NH3+][C@@H](CO)C(=O)[O-]
- L-cysteine (MNXM738068; chebi:35235), C3H7NO2S, charge 0, SMILES [NH3+][C@@H](CS)C(=O)[O-]
- L-methionine (MNXM738804; chebi:57844), C5H11NO2S, charge 0, SMILES CSCC[C@H]([NH3+])C(=O)[O-]
- L-arginine (MNXM739527; chebi:32682), C6H15N4O2, charge 1, SMILES NC(=[NH2+])NCCC[C@H]([NH3+])C(=O)[O-]
- L-glutamate (MNXM741173; chebi:29985), C5H8NO4, charge -1, SMILES [NH3+][C@@H](CCC(=O)[O-])C(=O)[O-]
- L-tryptophan (MNXM741553; chebi:57912), C11H12N2O2, charge 0, SMILES [NH3+][C@@H](CC1=CNC2=C1C=CC=C2)C(=O)[O-]
- L-phenylalanine (MNXM741664; chebi:58095), C9H11NO2, charge 0, SMILES [NH3+][C@@H](CC1=CC=CC=C1)C(=O)[O-]
- L-tyrosine (MNXM76; chebi:58315), C9H11NO3, charge 0, SMILES [NH3+][C@@H](CC1=CC=C(O)C=C1)C(=O)[O-]
- 1,2-Daicylglycerol (Saureus) (MNXM91042; biggM:12dgr_SA)
- Phosphatidylglycerol (Saureus) (MNXM91683; biggM:pg_SA)
- Cardiolipin (Saureus) (MNXM92162; biggM:clpn_SA)
- Diglucosyl-diacylglycerol (SA) 2 (MNXM92278; biggM:dgdcg_SA2)
- Phosphatidylethanolamine (Saureus) (MNXM92561; biggM:pe_SA)
- SA Free Fatty Acids (MNXM92650; biggM:SA_FREE_FA)
- H2O (WATER; mnx:WATER), H2O, charge 0, SMILES [H]O[H]

The same reaction in each source database:
- BiGG BIOMASS_SA_5a (SA biomass 5 without ions): 20000 ADP C10H12N5O10P2 + 20000 H+ + 20000 Phosphate = BIOMASS + 1.27 LL-2,6-Diaminoheptanedioate + 0.38 N-Acetyl-D-glucosamine + 1.22 N-Acetyl-D-glucosamine 1-phosphate + 6.6 L-Alanine + 3.11 AMP C10H12N5O7P + 3.88 L-Arginine + 4.48 L-Asparagine + 4.48 L-Aspartate + 20000 ATP C10H12N5O13P3 + 2.2 CMP C9H12N3O8P + 0.79 L-Cysteine + 0.76 DAMP C10H12N5O6P + 0.53 DCMP C9H12N3O7P + 0.6 DGMP C10H12N5O7P + 0.73 DTMP C10H13N2O8P + 0.23 D-Glucosamine 1-phosphate + 8.72 L-Glutamine + 9.68 L-Glutamate + 3.51 Glycine + 4.01 GMP C10H12N5O8P + 20000 H2O H2O + 1.45 L-Histidine + 4.06 L-Isoleucine + 5.21 L-Leucine + 5.45 L-Lysine + 1.94 L-Methionine + 3.33 L-Phenylalanine + 2.12 L-Proline + 2.6 L-Serine + 2.54 L-Threonine + 1.27 L-Tryptophan + 2.3 L-Tyrosine + 1.78 UDP-N-acetylmuramate + 2.39 UMP C9H11N2O9P + 4.12 L-Valine + 0.42 1,2-Daicylglycerol (Saureus) + 0.01 SA Free Fatty Acids + 2.51 Cardiolipin (Saureus) + 0.012068 Diglucosyl-diacylglycerol (SA) 2 + 5.3 Glucosyl Phosphoglycerol (SA) + 0.01 Phosphatidylalanine SA2 + 0.89 Phosphatidylethanolamine (Saureus) + 2.31 Phosphatidylglycerol (Saureus) + 0.01 Phosphatidylglycine SA2 + 0.01 Phosphatidylleucine SA2 + 0.15 Phosphatidyllysine SA2 + 2.86 Minor teichoic acid (acetylgalactosamine glucose phosphate, n=30)
